ent-cassa-12,15-diene,[reduced NADPH---hemoprotein reductase]:oxygen 11-oxidoreductase
KEGG reaction R09866

Equation:
ent-Cassa-12,15-diene + Oxygen + [Reduced NADPH---hemoprotein reductase] <=> ent-11beta-Hydroxycassa-12,15-diene + [Oxidized NADPH---hemoprotein reductase] + H2O

Compounds:
- H2O (C00001, H2O)
- Oxygen (C00007, O2)
- [Reduced NADPH---hemoprotein reductase] (C03024)
- [Oxidized NADPH---hemoprotein reductase] (C03161)
- ent-Cassa-12,15-diene (C18226, C20H32)
- ent-11beta-Hydroxycassa-12,15-diene (C20150, C20H32O)

Substrate-product pairs:
- ent-Cassa-12,15-diene / ent-11beta-Hydroxycassa-12,15-diene (RC00524)

Pathways:
- Diterpenoid biosynthesis (map00904)
- Biosynthesis of secondary metabolites (map01110)

Enzymes:
- ent-cassa-12,15-diene 11-hydroxylase (EC 1.14.14.112)
- Transferred to 1.14.14.112 (EC 1.14.13.145)

Orthologs:
- ent-cassa-12,15-diene 11-hydroxylase / oryzalexin D synthase (CYP76M7_8, K16084)

Cross-references:
- RHEA: 31970
